Caption: Processing of amyloid-β protein precursor (AβPP) via the amyloidogenic or non-amyloidogenic pathway. In the amyloidogenic pathway, AβPP undergoes sequential cleavage first by BACE1 or BACE2 to generate a C99 fragment, which is then cleaved by γ-secretase to release Aβ42. This Aβ42 is aggregate prone and can form neurotoxic plaques that are implicated in the amyloid cascade hypothesis to cause Alzheimer’s disease. In the non-amyloidogenic pathway, Aβ42 can undergo further degradation by BACE2, which can also function as an Aβ-degrading protease (AβDP). The degradation products include non-toxic Aβ species Aβ19, Aβ20, and Aβ34. In addition, AβPP can be either cleaved by BACE2 at the θ-site, or by α-secretase to generate a C80 or C83 fragment, respectively. These C-terminal fragments undergo further cleavage by γ-secretase to release the AβPP intracellular domain (AICD) and a short fragment P3. In this case, no Aβ42 is generated. [Parts of the figure were drawn by using pictures from Servier Medical Art. Servier Medical Art by Servier is licensed under a Creative Commons Attribution 3.0 Unported License (https://creativecommons.org/licenses/by/3.0/)].
Paper: BACE2: A Promising Neuroprotective Candidate for Alzheimer’s Disease. Yee Jie Yeap, et al. J Alzheimers Dis. 2023;94(Suppl 1):S159-S171. PMC10473127, F1
Pathway figure: BACE2: A Promising Neuroprotective Candidate for Alzheimer’s Disease
